One subsystem of iSynCJ816, a genome-scale metabolic model of Synechocystis sp. PCC 6803: 3 reactions and 3 genes.
The model file names no subsystems; reactions are grouped by the subsystem or pathway that their identifiers have in BiGG, VMH, KEGG or MetaCyc, so a group may be only a fragment of its pathway.

1. Glucosylglycerol-phosphate synthase, EC 2.4.1.213
   ADPglucose C16H23N5O15P2 + Glycerol 3-phosphate → ADP C10H12N5O10P2 + 2-(beta-D-Glucosyl)-sn-glycerol 3-phosphate + H+  (cytosol)
   Genes: ggpS

2. Glucosylglycerol 3-phosphatase, EC 3.1.3.69
   2-(beta-D-Glucosyl)-sn-glycerol 3-phosphate + H2O → 2-(beta-D-Glucosyl)-sn-glycerol + Phosphate  (cytosol)
   Genes: stpA

3. Alpha glucosidase, EC 3.2.1.20
   H2O + Maltose C12H22O11 → 2 D-Glucose  (cytosol)
   Genes: malQ

Subsystem: Starch and sucrose metabolism